Relations of Homo sapiens ARHGAP35 in PhosphoSitePlus, through Pathway Commons

ARHGAP35 has its phosphorylation controlled by PRKCA [PMID 19103606, 19673492, 23186163, 23312004, 23749302, 24719451 and 1 more]; ROCK1 [PMID 16083285, 18669648, 19103606, 19276368, 19362540, 19651622 and 29 more]; SRC [PMID 15592455, 16464493, 16493040, 16497976, 16513268, 16946300 and 52 more].